Automatic matches of the figure's words to Homo sapiens gene names (unchecked): MAP2K5, MAP2K7, MAP2K4, MAP2K3, MAPK12, MAPK1, MAP2K6, MAPK14, MAPK3, MAPK13, MAPK9, MAPK10, MAPK11, MAPK8

Caption: The S. cerevisiae HOG (High Osmolarity Glycerol) pathway and its components. Activated Hog1p affects a variety of cellular processes including gene expression, cell cycle progression, metabolism, and membrane transport.
Paper: The MAPK Hog1p Modulates Fps1p-dependent Arsenite Uptake and Tolerance in Yeast. Michael Thorsen, et al. Mol Biol Cell. 2006 Oct;17(10):4400-4410. PMC1635360, Figure 1
Pathway figure: MAPK Hog1p Modulates Fps1p-dependent Arsenite Uptake and Tolerance in Yeast
